Postulated degradation pathway of p-cresol in mutant 1CPΔ123 supported by transcriptome data (cyan shading)
Whole-genomic and transcriptomic analyses elucidate p-cresol and styrene degradation metabolism in Rhodococcus opacus 1CP. Selvapravin Kumaran, et al. Appl Environ Microbiol. 2026 Apr;92(4). PMC13101518, F3

Postulated degradation pathway of p-cresol in mutant 1CPΔ123 supported by transcriptome data (cyan shading). The initial hydroxylation is catalyzed by a predicted p-nitrophenol monooxygenase, showing homology to NphA1/A2 from Rhodococcus sp. PN1 (see Fig. 1 and Fig. S6) (92). Interestingly, genes (00875, 00880, 00885) showing homology to the cytochrome P450 aromatic O-demethylase GcoA/B are also upregulated during p-cresol exposure and are located in the same gene cluster as the other meta-cleavage proteins. The respective enzymes are involved in the degradation of various lignin-relevant monomers like guaiacol and creosol (66). C23DO, 4-methylcatechol 2,3-dioxygenase; PD, propanal dehydrogenase; HOHA, 4-hydroxy-2-oxohexanoate aldolase; HMSD, 2-methyl-2-hydroxymuconic semialdehyde dehydrogenase; 4- NphA1/2, nitrophenol 2-monooxygenase/reductase; HMAT, 5-methyl-2-hydroxymuconate tautomerase; PCoAC, propanoyl-CoA-carboxylase; PCoAD, propanoyl-CoA-dehydrogenase; OMMC, 2-oxo-5-methyl-cis-muconate decarboxylase; HHDH, 2-hydroxyhexa-2,4-dienoate hydratase; HMSH, 2-hydroxymuconate semialdehyde hydrolase
